1,6-anhydro-N-acetylmuramate degradation in Proteus mirabilis (strain HI4320)

Class: Amino-sugar metabolism

Member: Anhydro-N-acetylmuramic acid kinase, gene anmK (PMI1388), UniProt B4EWL8, EC 2.7.1.170
  1,6-anhydro-N-acetyl-beta-muramate + ATP + H2O = N-acetyl-D-muramate 6-phosphate + ADP + H(+) [RHEA:24952]
  Function: Catalyzes the specific phosphorylation of 1,6-anhydro-N-acetylmuramic acid (anhMurNAc) with the simultaneous cleavage of the 1,6-anhydro ring, generating MurNAc-6-P. Is required for the utilization of anhMurNAc either imported from the medium or derived from its own cell wall murein, and thus plays a role in cell wall recycling.
  Evidence for the pathway: by sequence model
